D-threo-isocitrate(3-)
Type: small molecule
Organism: Homo sapiens
Identifier: CHEBI:15562

Targets:
1. D-threo-isocitrate(3-) (small molecule) up-regulates the activity of IDH1 by chemical activation. PMID 32943735
2. D-threo-isocitrate(3-) (small molecule) up-regulates the activity of IDH2 by chemical activation. PMID 32943735
3. D-threo-isocitrate(3-) (small molecule) up-regulates the quantity of 2-oxoglutarate(2-) (small molecule) as its precursor. PMID 28139779